AMP biosynthesis via salvage pathway in Pseudomonas savastanoi pv. phaseolicola (strain 1448A / Race 6) (Pseudomonas syringae pv. phaseolicola (strain 1448A / Race 6))

Class: Purine metabolism

Sub-pathway: AMP from ADP
Step 1 of 1: Adenylate kinase, gene adk (PSPPH_3863), UniProt Q48F36, EC 2.7.4.3
  AMP + ATP = 2 ADP [RHEA:12973]
  Location: Cytoplasm
  Function: Catalyzes the reversible transfer of the terminal phosphate group between ATP and AMP. Plays an important role in cellular energy homeostasis and in adenine nucleotide metabolism.
  Evidence for the pathway: by sequence model

Sub-pathway: AMP from adenine
Step 1 of 1: Adenine phosphoribosyltransferase, gene apt (PSPPH_3352), UniProt Q48GH3, EC 2.4.2.7
  AMP + diphosphate = 5-phospho-alpha-D-ribose 1-diphosphate + adenine [RHEA:16609]
  Location: Cytoplasm
  Evidence for the pathway: by sequence model
